Relations of Homo sapiens TUBA4A in Comparative Toxicogenomics Database, through Pathway Commons
This database curates links between chemicals and genes. Its gene-to-gene pairs are inferred by rule, often only because both genes are linked to the same chemical, so the cited papers may not show a direct effect.

TUBA4A changes the state of BID [PMID 12432279, 28478440]; CASP8 [PMID 17970047, 28478440]; CASP9 [PMID 17339365, 28478440]; FADD [PMID 17970047, 28478440]; FAS [PMID 17970047, 28478440]; INS [PMID 27920530, 28478440]; SELENOP [PMID 28478440]; XPA [PMID 15265038, 28478440].
TUBA4A controls production of Selenium [PMID 28478440].
TUBA4A has its expression controlled by FGF2 [PMID 37664457]; PIK3CA [PMID 20453058]; PPARA [PMID 19710929]; TGFB1 [PMID 30165855].
TUBA4A has its state changed by AQP9 [PMID 28798983, 31585128]; FLOT1 [PMID 22669515, 25895662]; FLOT2 [PMID 22669515, 25895662]; SLC3A1 [PMID 18845132, 31585128].
TUBA4A is affected by (-)-demecolcine [PMID 23649840]; 17beta-estradiol [PMID 14699072, 19619570, 30165855, 32145629]; 2,3,7,8-tetrachlorodibenzodioxine [PMID 19619570, 20106945]; 4,4'-sulfonyldiphenol [PMID 34186270]; 7,12-dimethyltetraphene [PMID 21527772]; Arsenic [PMID 25304211]; Bisphenol B [PMID 34186270]; CH-223191 [PMID 29704546]; Copper [PMID 24690739, 30911355]; N(alpha)-methyl-L-tryptophan [PMID 31054353]; N-nitrosodiethylamine [PMID 21527772]; Nicotine [PMID 16949557]; S-(1,2-dichlorovinyl)-L-cysteine [PMID 35811015]; Selenium [PMID 19244175]; Tetrachlorobisphenol A [PMID 31326446]; Vincristine [PMID 20624997, 23649840]; Vitamin E [PMID 19244175]; acrylamide [PMID 32763439]; actinomycin D [PMID 21527772]; aflatoxin B1 [PMID 20106945, 21527772, 21641981, 22100608, 27153756]; all-trans-retinoic acid [PMID 15498508, 17218384, 23724009, 33167477]; aristolochic acid A [PMID 33212167]; benzo[a]pyrene [PMID 20106945, 26238291, 32234424]; bisphenol A [PMID 33376534, 35999755, 37567409]; butanal [PMID 26079696].
TUBA4A is affected by chelator [PMID 30911355]; chloropicrin [PMID 26352163, 28476498]; cisplatin [PMID 27392435, 27594783]; cobalt dichloride [PMID 19320972]; cocaine [PMID 12629581]; cosmetic [PMID 33325755]; cyclophosphamide [PMID 21527772]; cyclosporin A [PMID 25562108]; dexamethasone [PMID 12782123]; diallyl trisulfide [PMID 34995734]; diazinon [PMID 22964155]; dioxygen [PMID 26516004]; disodium selenite [PMID 31585128]; disulfiram [PMID 24690739]; diuron [PMID 35967413]; doxorubicin [PMID 29803840]; etoposide [PMID 21527772]; flame retardant [PMID 33325755]; genistein [PMID 20884965]; hydrogen peroxide [PMID 21179406]; ivermectin [PMID 32959892]; lipopolysaccharide [PMID 35811015]; methyl methanesulfonate [PMID 21527772]; methylisothiazolinone [PMID 31629900]; paracetamol [PMID 22230336, 29246445, 33387578].
TUBA4A is affected by pentanal [PMID 26079696]; perfluorooctanoic acid [PMID 33325755]; phenethyl isothiocyanate; phytoestrogen [PMID 33325755]; pirinixic acid [PMID 19710929]; plasticiser [PMID 33325755]; potassium chromate [PMID 22714537]; resorcinol [PMID 22623647]; selenic acid [PMID 31585128]; selenomethionine [PMID 31585128]; silicon dioxide [PMID 25351596, 25895662]; sodium arsenite [PMID 22714537, 34032870]; sulforaphane [PMID 19805354, 26833863, 31838189]; sulindac sulfide [PMID 12734198]; sunitinib [PMID 31533062]; tamibarotene [PMID 15498508]; valproic acid [PMID 20546886, 23179753]; zoledronic acid [PMID 24714768].
TUBA4A is in a complex with FUS; TIA1.